Organism: Homo sapiens

Ligands in cell-cell communication lists:
1. GIP (Gastric inhibitory polypeptide): listed by Baccin 2019 (via LIANA), CellCall (via LIANA), CellChatDB (via LIANA), CellChatDB v2, CellPhoneDB v5, CellTalkDB, Cellinker (via LIANA), ConnectomeDB2025, EMBRACE (via LIANA), Guide to Pharmacology (via LIANA), HPMR (via LIANA), LIANA consensus, LRdb, NicheNet v1, NicheNet v2, OmniPath ligrecextra, Pavlicev 2017, Qiao 2014, Ramilowski 2015, connectomeDB2020, iTALK; [this receptor] signalling; secreted signaling; KEGG: hsa04080; Signaling by Gastrin; ligand-receptor; secreted ligand; literature supported; stimulation; PMID 15655705, 15655707, 7589426, 8795084, 12627975, 17715056, 26572091, 34254582, 35333651, 35065096
2. GCG (Pro-glucagon): listed by CellCall (via LIANA), CellChatDB (via LIANA), CellChatDB v2, LIANA consensus, NicheNet v1, NicheNet v2, OmniPath ligrecextra, Qiao 2014; [this receptor] signalling; secreted signaling; KEGG: hsa04080; predicted; PMID 17715056
3. ADCYAP1 (Pituitary adenylate cyclase-activating polypeptide): listed by NicheNet v1; predicted
4. ADM (Pro-adrenomedullin): listed by NicheNet v1; predicted
5. ADM2 (Protein ADM2): listed by NicheNet v1; predicted
6. AVP (Vasopressin-neurophysin 2-copeptin): listed by NicheNet v1; predicted
7. CALCA (Calcitonin gene-related peptide 1): listed by NicheNet v1; predicted
8. CALCB (Calcitonin gene-related peptide 2): listed by NicheNet v1; predicted
9. CGA (Glycoprotein hormones alpha chain): listed by NicheNet v1; predicted
10. CRH (Corticotropin-releasing hormone): listed by NicheNet v1; predicted
11. D-Tartaric acid: listed by MetaLinksDB; metabolite binding; score 800
12. FSHB (Follitropin subunit beta): listed by NicheNet v1; predicted
13. GHRH (Somatoliberin): listed by NicheNet v1; predicted
14. IAPP (Islet amyloid polypeptide): listed by NicheNet v1; predicted
15. INSL3 (Insulin-like 3): listed by NicheNet v1; predicted
16. LHB (Lutropin subunit beta): listed by NicheNet v1; predicted
17. NPS (Neuropeptide S): listed by NicheNet v1; predicted
18. POMC (Pro-opiomelanocortin): listed by NicheNet v1; predicted
19. PTH (Parathyroid hormone): listed by NicheNet v1; predicted
20. PTH2 (Tuberoinfundibular peptide of 39 residues): listed by NicheNet v1; predicted
21. PTHLH (Parathyroid hormone-related protein): listed by NicheNet v1; predicted
22. RLN1 (Prorelaxin H1): listed by NicheNet v1; predicted
23. RLN2 (Prorelaxin H2): listed by NicheNet v1; predicted
24. RLN3 (Relaxin-3): listed by NicheNet v1; predicted
25. SCT (Secretin): listed by NicheNet v1; predicted
26. TSHB (Thyrotropin subunit beta): listed by NicheNet v1; predicted
27. VIP (VIP peptides): listed by NicheNet v1; predicted

Receptor: GIPR
Protein name: Gastric inhibitory polypeptide receptor